MNXR104151: SUF [2Fe-2S] Synthesis II

Reaction: FADH2 + 2 Fe(2+) + SufBCD with bound [2Fe-2S] cluster + 2 SufSE with bound sulfur + ATP + H2O = FAD + 2 SufSE sulfur acceptor complex + SufBCD with two bound [2Fe-2S] clusters + ADP + phosphate
Not balanced or not checked.
Compounds:
- FADH2 (MNXM1105762; chebi:58307), C27H33N9O15P2, charge -2, SMILES CC1=CC2=C(C=C1C)N(C[C@H](O)[C@H](O)[C@H](O)COP(=O)([O-])OP(=O)([O-])OC[C@H]1O[C@@H](N3C=NC4=C3N=CN=C4N)[C@H](O)[C@@H]1O)C1=C(N2)C(=O)NC(=O)N1
- Fe(2+) (MNXM1370983; chebi:29033), Fe, charge 2, SMILES [Fe+2]
- SufBCD with bound [2Fe-2S] cluster (MNXM147308; biggM:sufbcd_2fe2s)
- SufSE with bound sulfur (MNXM147310; biggM:sufsesh)
- ATP (MNXM3; chebi:30616), C10H12N5O13P3, charge -4, SMILES NC1=NC=NC2=C1N=CN2[C@@H]1O[C@H](COP(=O)([O-])OP(=O)([O-])OP(=O)([O-])[O-])[C@@H](O)[C@H]1O
- H2O (WATER; mnx:WATER), H2O, charge 0, SMILES [H]O[H]
- FAD (MNXM1364149; chebi:57692), C27H33N9O15P2, charge 0, SMILES CC1=CC2=C(C=C1C)N(C[C@H](O)[C@H](O)[C@H](O)COP(=O)(O)OP(=O)(O)OC[C@H]1O[C@@H](N3C=NC4=C3N=CN=C4N)[C@H](O)[C@@H]1O)C1=NC(=O)NC(=O)C1=N2
- SufSE sulfur acceptor complex (MNXM147309; biggM:sufse)
- SufBCD with two bound [2Fe-2S] clusters (MNXM148512; biggM:sufbcd_2fe2s2)
- ADP (MNXM40333; chebi:456216), C10H12N5O10P2, charge -3, SMILES NC1=NC=NC2=C1N=CN2[C@@H]1O[C@H](COP(=O)([O-])OP(=O)([O-])[O-])[C@@H](O)[C@H]1O
- phosphate (MNXM9; chebi:43474), HO4P, charge -2, SMILES [H]OP(=O)([O-])[O-]

The same reaction in each source database:
- BiGG S2FE2SS2 (SUF [2Fe-2S] Synthesis II): ADP C10H12N5O10P2 + Flavin adenine dinucleotide oxidized + 7 H+ + Phosphate + SufBCD with two bound [2Fe-2S] clusters + 2 SufSE sulfur acceptor complex = ATP C10H12N5O13P3 + Flavin adenine dinucleotide reduced + 2 Fe2+ mitochondria + H2O H2O + SufBCD with bound [2Fe-2S] cluster + 2 SufSE with bound sulfur
